protein ubiquitination (MetaCyc pathway; reactions matched in BKMS-react)

- HECT-type E3 ubiquitin transferase (EC 2.3.2.26) [Homo sapiens AREL1, G2E3, HACE1, HECTD1, HECTD2, HECTD3, HECTD4, HECW1, HECW2, HERC1, HERC2, HERC3; Mus musculus Arel1, G2e3, Hace1, Hectd1, Hectd2, Hectd3, Hecw1, Hecw2, Herc2, Herc4, Huwe1, Itch; Saccharomyces cerevisiae S288C HUL4, HUL5, RSP5, TOM1, UFD4; Arabidopsis thaliana UPL1, UPL2, UPL3, UPL4, UPL5, UPL6, UPL7]: [HECT-type E3 ubiquitin transferase]-S-ubiquitinyl-L-cysteine + [protein]-L-lysine = [HECT-type E3 ubiquitin transferase]-L-cysteine + [protein]-N6-monoubiquitinyl-L-lysine + H+
   note: natural substrates, protein
   ids: MetaCyc RXN-15560
- RING-type E3 ubiquitin transferase (EC 2.3.2.27) [Homo sapiens ARK2C, BARD1, BFAR, BIRC2, BIRC3, BIRC7, BRAP, BRCA1, RNF20, RNF40, CBLB, CBLC; Mus musculus Ark2c, Bard1, Bfar, Birc2, Birc3, Birc7, Brap, Brca1, Rnf20, Rnf40, Cblb, Cblc; Saccharomyces cerevisiae S288C ASI1, ASI3, BRE1, DMA1, DMA2, SSM4, FYV10, HEL2, HRD1, IRC20, RKR1, MAG2; Arabidopsis thaliana AIP2, AIRP1, AIRP2, APD1, APD2, APD3, APD4, ATL21A, ATL21B, ATL21C, ATL10, ATL11]: [E2 ubiquitin-conjugating enzyme]-S-ubiquitinyl-L-cysteine + [protein]-L-lysine = [E2 ubiquitin-conjugating enzyme]-L-cysteine + [protein]-N6-monoubiquitinyl-L-lysine + H+
   note: natural substrates, protein
   ids: MetaCyc RXN-15561
- (E3-independent) E2 ubiquitin-conjugating enzyme (EC 2.3.2.24) [Homo sapiens BIRC6, UBE2D1, UBE2D2, UBE2D3, UBE2E1, CDC34, UBE2C, UBE2H, UBE2O; Mus musculus Birc6, Ube2d1, Ube2d2, Ube2d3, Ube2e1, Cdc34, Ube2c, Ube2h, Ube2o]: [(E3-independent) E2 ubiquitin-conjugating enzyme]-S-ubiquitinyl-L-cysteine + [protein]-L-lysine = [protein]-N6-monoubiquitinyl-L-lysine + [(E3-independent) E2 ubiquitin-conjugating enzyme]-L-cysteine + H+
   note: natural substrates, protein
   ids: MetaCyc RXN-16313
- no enzyme assigned: [N-terminal E2 ubiquitin-conjugating enzyme]-S-ubiquitinyl-L-cysteine + N-terminal amino acyl-[protein] = [N-terminal E2 ubiquitin-conjugating enzyme]-L-cysteine + N-terminal-monoubiquitinyl-[protein] + H+
   note: natural substrates, generic, protein
   ids: MetaCyc RXN-15564
- E1 ubiquitin-activating enzyme (EC 6.2.1.45) [Homo sapiens UBA1, UBA6; Mus musculus Uba1y, Uba1, Uba6; Saccharomyces cerevisiae S288C UBA1; Arabidopsis thaliana UBA1, UBA2]: [E1 ubiquitin-activating enzyme]-L-cysteine + [ubiquitin] C-terminal glycine + ATP = [E1 ubiquitin-activating enzyme]-S-ubiquitinyl-L-cysteine + AMP + diphosphate
   note: natural substrates, protein
   ids: MetaCyc UBIQUITIN--PROTEIN-LIGASE-RXN
- HECT-type E3 ubiquitin transferase (EC 2.3.2.26) [Homo sapiens AREL1, G2E3, HACE1, HECTD1, HECTD2, HECTD3, HECTD4, HECW1, HECW2, HERC1, HERC2, HERC3; Mus musculus Arel1, G2e3, Hace1, Hectd1, Hectd2, Hectd3, Hecw1, Hecw2, Herc2, Herc4, Huwe1, Itch; Saccharomyces cerevisiae S288C HUL4, HUL5, RSP5, TOM1, UFD4; Arabidopsis thaliana UPL1, UPL2, UPL3, UPL4, UPL5, UPL6, UPL7]: [E2 ubiquitin-conjugating enzyme]-S-ubiquitinyl-L-cysteine + [HECT-type E3 ubiquitin transferase]-L-cysteine = [E2 ubiquitin-conjugating enzyme]-L-cysteine + [HECT-type E3 ubiquitin transferase]-S-ubiquitinyl-L-cysteine
   note: natural substrates, protein
   ids: MetaCyc RXN-15559; BRENDA BR51407
- E2 ubiquitin-conjugating enzyme (EC 2.3.2.23) [Homo sapiens UBE2QL1, UBE2D1, UBE2D2, UBE2D3, UBE2D4, UBE2E1, UBE2E2, UBE2E3, UBE2G1, UBE2G2, UBE2J1, UBE2J2; Mus musculus Ube2d2b, Ube2ql1, Ube2d1, Ube2d2, Ube2d3, Ube2e1, Ube2e2, Ube2e3, Ube2g1, Ube2g2, Ube2j1, Ube2j2; Saccharomyces cerevisiae S288C PEX4, UBC11, UBC13, UBC1, RAD6, CDC34, UBC4, UBC5, UBC6, UBC7, UBC8; Arabidopsis thaliana PEX4, UBC10, UBC11, UBC12, UBC13, UBC14, UBC15, UBC16, UBC17, UBC18, UBC19, UBC1]: [E1 ubiquitin-activating enzyme]-S-ubiquitinyl-L-cysteine + [E2 ubiquitin-conjugating enzyme]-L-cysteine = [E1 ubiquitin-activating enzyme]-L-cysteine + [E2 ubiquitin-conjugating enzyme]-S-ubiquitinyl-L-cysteine
   note: natural substrates, protein
   ids: MetaCyc RXN-15556
- (E3-independent) E2 ubiquitin-conjugating enzyme (EC 2.3.2.24) [Homo sapiens BIRC6, UBE2D1, UBE2D2, UBE2D3, UBE2E1, CDC34, UBE2C, UBE2H, UBE2O; Mus musculus Birc6, Ube2d1, Ube2d2, Ube2d3, Ube2e1, Cdc34, Ube2c, Ube2h, Ube2o]: [E1 ubiquitin-activating enzyme]-S-ubiquitinyl-L-cysteine + [(E3-independent) E2 ubiquitin-conjugating enzyme]-L-cysteine = [E1 ubiquitin-activating enzyme]-L-cysteine + [(E3-independent) E2 ubiquitin-conjugating enzyme]-S-ubiquitinyl-L-cysteine
   note: natural substrates, protein
   ids: MetaCyc RXN-16314
- no enzyme assigned: [E1 ubiquitin-activating enzyme]-S-ubiquitinyl-L-cysteine + [N-terminal E2 ubiquitin-conjugating enzyme]-L-cysteine = [E1 ubiquitin-activating enzyme]-L-cysteine + [N-terminal E2 ubiquitin-conjugating enzyme]-S-ubiquitinyl-L-cysteine
   note: natural substrates, protein
   ids: MetaCyc RXN-15563
Gene names in square brackets are Swiss-Prot proteins with that EC number.